PatI, Cytochrome P450 (MITE MITE0000459; uniprot A0A075TMP8, genpept AIG62145.1)

Organism: Penicillium expansum
Cluster: patulin (MIBiG BGC0000120)
Cofactors: Heme, Fe
Catalyzes hydrozylation of m-hydroxybenzyl alcohol to gentisyl alcohol

Reaction 1: hydroxylation. Hydroxylation of m-hydroxybenzyl alcohol to yield gentysil alcohol, step 4 of patulin biosynthesis
  OCc1cccc(O)c1 => OCc1cc(O)ccc1O (Hydroxylation of m-hydroxybenzyl alcohol to gentysil alcohol) [intermediate]
  reaction SMARTS: [#8:1]-[#6:2]-[#6:3]1:[#6:9]:[#6:7](-[#8:8]):[#6:6]:[#6:5]:[#6:4]:1>>[#8:1]-[#6:2]-[#6:3]1:[#6:4](-[#8]):[#6:5]:[#6:6]:[#6:7](-[#8:8]):[#6:9]:1
  evidence: Heterologous expression, Knock-out studies; doi:10.1111/1462-2920.14542

References: doi:10.1111/1462-2920.14542